Regulated entity: CD40
Type: protein
Organism: Homo sapiens
Identifier: P25942
Protein name: Tumor necrosis factor receptor superfamily member 5

Curated causal relations that act on it:
1. CD40LG (CD40 ligand) up-regulates the activity of CD40 by binding.
  Evidence (PMID 19426221; Homo sapiens, T-lymphocyte, RAMOS cell): Ramos cells were mixed with increasing numbers of transfected cells that expressed cd70 (cd27l) or cd154 (cd40l), both of which are expressed by activated t cells, in the presence of anti-igm ab. Cd27 ligation as well as cd40 ligation inhibited bcr-mediated apoptosis in a dose-dependent manner .cd40 binds its ligand cd40l.
  Evidence (PMID 12324477; Homo sapiens, B-lymphocyte): Ramos cells were mixed with increasing numbers of transfected cells that expressed cd70 (cd27l) or cd154 (cd40l), both of which are expressed by activated T cells, in the presence of anti-igm ab. Cd27 ligation as well as cd40 ligation inhibited bcr-mediated apoptosis in a dose-dependent manner. cd40 binds its ligand cd40l.
2. NfKb-p65/p50 (complex: NFKB1, RELA) increases the expression of CD40 by transcriptional regulation (indirect).
  Evidence (PMID 19164127; Homo sapiens): We found that upon TLR7 and TLR8 activation, JNK and NF-kappaB positively regulated the expression of CCR7, CD86, CD83, and CD40 and the production of IL-6 and IL-12p40.
3. sirolimus (chemical) represses the expression of CD40 (indirect).
  Evidence (PMID 18652845; Homo sapiens): Although RAPA downregulated ILT2, ILT3 and ILT4 expression in DC, the inhibition of T cell proliferation by RAPA-treated DC is predominantly due to the reduction of CD40, CD80 and CD86 expression rather than the propensity to generate FoxP3 expressing regulatory cells.